# MC4 receptor
Class: G protein-coupled receptor
Family: Melanocortin receptors
Genes: human MC4R; mouse Mc4r; rat Mc4r

Ligands:
1. Endogenous: α-MSH [POMC|Pomc|Pomc] (agonist, full agonist; pKi 7.4-8.0; human; PMID 10493100, 11101306)
2. Endogenous: agouti [a] (antagonist, inverse agonist; pKd 7.3; mouse; PMID 9454589)
3. Endogenous: agouti-related protein [AGRP] (antagonist, inverse agonist; pIC50 9.3; human; PMID 9299416)
4. Approved drug: ACTH [POMC] (agonist; pKi 6.2; human; PMID 8884876)
5. Approved drug: afamelanotide (agonist, full agonist; pKi 8.5-8.8; human; PMID 10493100, 11101306, 6777774)
6. Approved drug: bremelanotide (agonist; pKi 9.6; human; PMID 22335602, 31599840)
7. Approved drug: setmelanotide (agonist, selective; pKi 8.7; human; PMID 19646498, 33137293)
8. Approved drug: setmelanotide (agonist; pKi 8.6; rat; PMID 19646498)
9. MT-II (agonist, full agonist; pKi 8.2-8.8; human; PMID 2535874, 10493100, 11101306)
10. RY764 (agonist, full agonist; pIC50 8.1; human; PMID 15982875)
11. THIQ (agonist, full agonist, selective; pIC50 8.9; human; PMID 12361385)
12. [125I]NDP-MSH (agonist, full agonist; pKd 8.4-8.9; human; PMID 15840392, 7774675)
13. HS014 (antagonist, selective; pKd 8.5; human; PMID 10051117)
14. HS014 (antagonist, selective; pKi 8.5; human; PMID 9630346)
15. HS024 (antagonist; pKd 9.5; human; PMID 9832440)
16. MBP10 (antagonist, selective; pIC50 10.0; human; PMID 11606131)
17. MCL0129 (antagonist; pKd 10.1; human; PMID 12538838)
18. PG-901 (antagonist; pIC50 8.1; human; PMID 12431055)
19. SHU9119 (antagonist; pKi 9.4-9.6; human; PMID 10657491, 10493100)
20. [125I]SHU9119 (antagonist; pKd 9.2; human; PMID 12604699)

Rank order of potency: β-MSH > α-MSH, ACTH > γ-MSH (Human)
Rank order of potency: β-MSH > α-MSH, ACTH > γ-MSH (Mouse)
Rank order of potency: β-MSH > α-MSH, ACTH > γ-MSH (Rat)